Pathway: UDP-N-acetyl-alpha-D-glucosamine biosynthesis
Organism: Vibrio campbellii (strain ATCC BAA-1116)

Class: Nucleotide-sugar biosynthesis

Sub-pathway: N-acetyl-alpha-D-glucosamine 1-phosphate from alpha-D-glucosamine 6-phosphate (route II)
Step 2 of 2: Bifunctional protein GlmU, gene glmU (VIBHAR_00419), UniProt A7N0Z7, EC 2.7.7.23, 2.3.1.157
  alpha-D-glucosamine 1-phosphate + acetyl-CoA = N-acetyl-alpha-D-glucosamine 1-phosphate + CoA + H(+) [RHEA:13725]
  N-acetyl-alpha-D-glucosamine 1-phosphate + UTP + H(+) = UDP-N-acetyl-alpha-D-glucosamine + diphosphate [RHEA:13509]
  Cofactors: Mg(2+)
  Location: Cytoplasm
  Function: Catalyzes the last two sequential reactions in the de novo biosynthetic pathway for UDP-N-acetylglucosamine (UDP-GlcNAc). The C-terminal domain catalyzes the transfer of acetyl group from acetyl coenzyme A to glucosamine-1-phosphate (GlcN-1-P) to produce N-acetylglucosamine-1-phosphate (GlcNAc-1-P), which is converted into UDP-GlcNAc by the transfer of uridine 5-monophosphate (from uridine 5-triphosphate), a reaction catalyzed by the N-terminal domain.
  Evidence for the pathway: by sequence model

Sub-pathway: UDP-N-acetyl-alpha-D-glucosamine from N-acetyl-alpha-D-glucosamine 1-phosphate
Step 1 of 1: Bifunctional protein GlmU, gene glmU (VIBHAR_00419), UniProt A7N0Z7, EC 2.7.7.23, 2.3.1.157
  alpha-D-glucosamine 1-phosphate + acetyl-CoA = N-acetyl-alpha-D-glucosamine 1-phosphate + CoA + H(+) [RHEA:13725]
  N-acetyl-alpha-D-glucosamine 1-phosphate + UTP + H(+) = UDP-N-acetyl-alpha-D-glucosamine + diphosphate [RHEA:13509]
  Cofactors: Mg(2+)
  Location: Cytoplasm
  Evidence for the pathway: by sequence model
